Kinetic measurements of one enzymatic reaction
Bos taurus: phosphatidylcholine---retinol O-acyltransferase (EC 2.3.1.135), RPE65 (Q28175), LRAT (Q9BGL2). Source: A palmitoylation switch mechanism in the regulation of the visual cycle (PMID 15186777).
  forward direction; tissue eye; rate law Hill Cooperativity; pH 8.4, 23 °C; Hill coefficient(RPE65) 2.54, concentration(RPE65) 0 to 8e-08 M, concentration(unknown compound) 5e-06 M, S_half(RPE65) 3e-08 M, concentration(Retinol) 5e-06 M

Reaction: Retinol + RPE65 <-> All-trans-Retinyl palmitate (SABIO-RK)